HK1 (Homo sapiens): relations recorded in PhosphoSitePlus

HK1 has its phosphorylation controlled by SRC [PMID 25814448, 28054552]; ULK1 [PMID 27153534].